A biochemical reaction

Equation:
Acetoacetate + Fumarate <=> 4-Fumarylacetoacetate + H2O

Compounds:
H2O (C00001, H2O)
Fumarate (C00122, C4H4O4)
Acetoacetate (C00164, C4H6O3)
4-Fumarylacetoacetate (C01061, C8H8O6)

Substrate-product pairs:
Acetoacetate / 4-Fumarylacetoacetate (RC00326)
Fumarate / 4-Fumarylacetoacetate (RC00446)

Pathways:
Tyrosine metabolism (map00350)
Styrene degradation (map00643)
Metabolic pathways (map01100)
Microbial metabolism in diverse environments (map01120)

Modules:
Tyrosine degradation, tyrosine => homogentisate (M00044)

This reaction is 4-fumarylacetoacetate fumarylhydrolase.
KEGG reaction R01364

Enzymes:
fumarylacetoacetase (EC 3.7.1.2)

Orthologs:
fumarylacetoacetase (FAH, fahA, K01555): human FAH; Arabidopsis AT1G12050
fumarylacetoacetate (FAA) hydrolase (faaH, K16171)

Cross-references:
RHEA: 10247
